Ozone (part 1 of 46)
Homo sapiens, Comparative Toxicogenomics Database, MeSH D010126

Ozone results in increased expression of mRNA:
- ADAM8, ADGRE2, AHSG, AIFM1, ALDH1B1, API5, ASS1, AURKB, B2M, BATF, BCL2A1, BCL3, BCL6, BEX3, BFAR, BRCA1, C4A, CCL28, CCND1, CCNG1, CCR9, CD163, CDKN3, CHIT1, CLDN3, CLU, COL1A2, COL5A1, CSF1R, CTNNAL1, CYC1, DHCR24, EXO1, FBN1, FCGR1A, FCGR3B, FST, GAPDH, GATA3, GBP2, GFPT2, GNLY, GSTM3, GTPBP4, HAS1, HAS2, HAS3, HLA-C, HLA-DRB1, ID1, IFITM2, IGFBP2, IGFBP3, IL1B, IL1R2, ILF2, IMPDH2, ITGB7, ITIH2, LCN2, LEAP2, LILRA3, LILRB1, LILRB2, LOX, LPAR6, MAL2, MMP2, MYBL2, NCF2, NCF4, NFKBIA, NGB, NLRP11, COXFA4L3, NMU, NQO1, ODC1, PLK2, PRDX4, PROK2, PSMB10, PSMB5, PSMC3, PSMC4, PTMA, PXMP2, RBBP7, RELB, S100A12, S100A8, SCUBE1, SELENOP, SELL, SEMA3B, SEMA4C, SEMA5A, SERPINE2, SERPINF1, SFRP1, SOD2, STEAP1, TBP, TFF1, TGFB1I1, TGFBR3, TNC, TNFRSF10C, TREM1, TROAP, TUBA1A, TXN2 (PMID 23033980)
- ADORA2A, BCL10, BCL2L1, BID, C2, CCL20, CCL22, CCL3, CCL4, CCL5, CCR3, CD274, CD33, CD44, CD70, CD83, CDH5, CEACAM1, CEACAM6, CEBPB, CFB, CREB5, CSF1, CSF2, CSF3, CX3CL1, CXCL1, CXCL2, CXCL3, CXCL5, CXCL6, CXCR5, CXCR6, CYBB, CYLD, DUSP4, DUSP6, EBI3, ELANE, ETS1, F2RL1, FEZ1, GAGE1, ICAM1, ICAM4, ICOSLG, IFNB1, IFNGR1, IFNL2, IKBKE, IL11, IL1A, IL1RAP, IL33R, IL23A, IL24, IL32, IL4R, IL7R, INPP5D, IRAK2, ISG20, ITGA2, ITGA5, JAM3, LIF, LTB, LYN, MAPKAPK2, MCAM, NFKB1, NFKB2, NLRP3, NOD2, NOS2, NT5E, PDCD1LG2, PLAU, PLAUR, POU2F2, PPBP, PRG2, PRKCD, RIGI, S100A7, SAA1, SBNO2, SERPINB2, SMAD3, SOCS1, SPP1, TGFB2, THBD, THBS1, TICAM1, TNF, TNFAIP3, TNFRSF11B, TNFRSF12A, TNFRSF1B, TNFRSF8, TNFRSF9, TNFSF14, TNFSF15, TNFSF18, VEGFC (PMID 31476115)
- ADM, ALB, AQP4, ARNT, ATF6B, ATG7, ATM, CCL2, CFTR, DDB2, DGKK, DUSP1, EDN1, EPHX2, EPO, FTH1, GSR, KRT1, LPO, MCL1, MMP9, NFAT5, PVR, SELENOS, SERPINE1, SLC2A1, TESMIN, TNFRSF10A, TNFRSF10B, TNFRSF1A, TXNRD1, ULK1, VEGFA, XPC (PMID 27206323)
- AEN, ANGPTL4, ASB3, CDKN1A, CLSPN, CSPP1, DSEL, ERCC4, EXOC5, GAR1, INTS2, S100A6, SEPSECS, SLC41A2, SLC7A11, SNORA70D, TMEM242, TMEM79, TOGARAM1, TOP3A, TRMT1L, ZNF286A, ZNF845, ZP3 (PMID 28652203)
- MIR132, MIR143, MIR145, MIR199B, MIR222, MIR25, MIR424, MIR582 (PMID 24771714)
- CCR4, IFNG, IL17A, TLR3, TLR9 (PMID 23665308)
- AHR, CYP1A1, CYP1A2, CYP1B1 (PMID 19536146)
- HMOX1, PTGS2, SLC11A2, SOD1 (PMID 24862973)
- COL1A1, COL3A1, TGFB1 (PMID 9820643)
- ANO6, CLCN3 (PMID 27886375)
- CAT, GPX1 (PMID 27842206)
- CD14, TLR4 (PMID 27325435)
- CXCL8, IL6 (PMID 15379216)
- BRS3 (PMID 16426703)

Ozone results in decreased expression of mRNA:
- AP1S1, ATRN, EGF, ENG, FADD, FAIM2, GLA, GTF2F1, HSPA5, HYOU1, IL36B, ISG20, MAPK11, MYC, NCR2, NRAS, P2RX6, PCGF2, PPP5C, RAB2A, RB1, SLC20A2, SLC44A1, SLC4A7, UBE2N, VAV3, VCL (PMID 23033980)
- BCL6, C1R, IL2RG, IRF8, PDGFC, PYCARD, SH2B2, SYT17, TAB1, TLR3, TLR5, TNFRSF10C, TNFSF10, TNFSF12 (PMID 31476115)
- C3orf62, CTDSP1, DEPTOR, HNRNPCL1, TCEAL3 (PMID 28652203)
- BAX, NOS2, RELA, TNF (PMID 27842206)
- AQP1, TPO (PMID 27206323)
- ABCA1 (PMID 27703007)
- CCL2 (PMID 29767793)
- CFTR (PMID 19061877)
- IL5 (PMID 10226068)

Ozone results in increased expression of protein:
- CYP1A1, CYP1A2, CYP1B1 (PMID 19536146)
- CXCL8, TNF (PMID 11781168)
- FTH1 (PMID 24862973)
- HMOX1 (PMID 18274635)
- IL1B (PMID 7598938)
- IL6 (PMID 15379216)
- MMP9 (PMID 28412860)
- NFE2L2 (PMID 25218903)

Ozone results in increased phosphorylation of protein:
- AKT1, EGFR, MAPK1, MAPK3, MAPK8, MAPK9 (PMID 19536146)
- MAPKAPK2 (PMID 29925859)
- NFKBIA (PMID 23665308)
- SRC (PMID 25303742)
- STAT1 (PMID 19061877)

Ozone affects the expression of mRNA:
- MUC16, MUC2, MUC4, MUC5AC, TLR4 (PMID 23665308)
- BCL2, CASP3, CASP9, TP53 (PMID 35936665)

Ozone results in decreased expression of protein:
- IL1B, IL6, TNF (PMID 15570426)
- ABCA1 (PMID 27703007)
- CFTR (PMID 19061877)
- FTH1 (PMID 24862973)
- TAC1 (PMID 9310018)

Ozone results in increased activity of protein:
- CAT, SOD1 (PMID 25218903)
- PPARA, TFAP2A (PMID 17355223)
- CEBPB (PMID 16819095)
- RELA (PMID 23665308)
- TRPA1 (PMID 20008466)

Ozone results in increased secretion of protein:
- IL6, TMPRSS11D, TMPRSS2 (PMID 22496898)
- CXCL8 (PMID 19162161)

Ozone affects the localization of protein:
- AHR (PMID 19536146)
- PPARA (PMID 17355223)

Ozone results in increased oxidation of protein polymorphism:
- SFTPA1, SFTPA2 (PMID 14617519)

Ozone affects the expression of:
- PLA2G7 (PMID 21356620)

Ozone results in decreased activity of protein:
- PTGS2 (PMID 9176252)

Ozone results in decreased secretion of protein:
- SLPI (PMID 22496898)

Interactions in context:
- [Ozone results in increased abundance of Soot metabolite] which results in decreased expression of A2M mRNA (PMID 28410501)
- [Air Pollutants results in increased abundance of Ozone] which affects the expression of A3GALT2 mRNA (PMID 35430440)
- [Acrolein co-treated with methacrylaldehyde co-treated with alpha-pinene co-treated with Ozone] results in increased oxidation of AAAS mRNA (PMID 32699268)
- [Air Pollutants results in increased abundance of [Acrolein co-treated with methacrylaldehyde co-treated with alpha-pinene co-treated with Ozone]] which results in increased oxidation of AAAS mRNA (PMID 32699268)
- [Volatile Organic Compounds co-treated with Ozone] results in increased oxidation of AAAS mRNA (PMID 32699268)
- [Air Pollutants results in increased abundance of Ozone] which affects the expression of AAMP mRNA (PMID 35430440)
- [Acrolein co-treated with methacrylaldehyde co-treated with alpha-pinene co-treated with Ozone] affects the expression of AASDH mRNA (PMID 32699268)
- [Acrolein co-treated with methacrylaldehyde co-treated with Ozone] affects the expression of AASDH mRNA (PMID 32845096)
- [Air Pollutants results in increased abundance of [Acrolein co-treated with methacrylaldehyde co-treated with alpha-pinene co-treated with Ozone]] which affects the expression of AASDH mRNA (PMID 32699268)
- [Air Pollutants results in increased abundance of Ozone] which affects the expression of AASDH mRNA (PMID 35430440)
- [Volatile Organic Compounds co-treated with Ozone] affects the expression of AASDH mRNA (PMID 32699268)
- [Air Pollutants results in increased abundance of Ozone] which affects the expression of AATF mRNA (PMID 35430440)
- [Air Pollutants results in increased abundance of Ozone] which affects the expression of AATK mRNA (PMID 35430440)
- Ozone inhibits the reaction [T0901317 results in increased expression of ABCA1 mRNA] (PMID 27703007)
- [Acrolein co-treated with methacrylaldehyde co-treated with alpha-pinene co-treated with Ozone] results in increased oxidation of ABCA5 mRNA (PMID 32699268)
- [Air Pollutants results in increased abundance of [Acrolein co-treated with methacrylaldehyde co-treated with alpha-pinene co-treated with Ozone]] which results in increased oxidation of ABCA5 mRNA (PMID 32699268)
- [Volatile Organic Compounds co-treated with Ozone] results in increased oxidation of ABCA5 mRNA (PMID 32699268)
- [Air Pollutants results in increased abundance of Ozone] which affects the expression of ABCA7 mRNA (PMID 35430440)
- [Acrolein co-treated with methacrylaldehyde co-treated with Ozone] results in increased expression of ABCC1 mRNA (PMID 32845096)
- [Acrolein co-treated with methacrylaldehyde co-treated with alpha-pinene co-treated with Ozone] results in increased expression of and results in increased oxidation of ABCC3 mRNA (PMID 32699268)
- [Acrolein co-treated with methacrylaldehyde co-treated with Ozone] results in increased expression of ABCC3 mRNA (PMID 32845096)
- [Air Pollutants results in increased abundance of [Acrolein co-treated with methacrylaldehyde co-treated with alpha-pinene co-treated with Ozone]] which results in increased expression of and results in increased oxidation of ABCC3 mRNA (PMID 32699268)
- [Volatile Organic Compounds co-treated with Ozone] results in increased expression of and results in increased oxidation of ABCC3 mRNA (PMID 32699268)
- [Acrolein co-treated with methacrylaldehyde co-treated with alpha-pinene co-treated with Ozone] affects the expression of ABCC4 mRNA (PMID 32699268)
- [Air Pollutants results in increased abundance of [Acrolein co-treated with methacrylaldehyde co-treated with alpha-pinene co-treated with Ozone]] which affects the expression of ABCC4 mRNA (PMID 32699268)
- [Volatile Organic Compounds co-treated with Ozone] affects the expression of ABCC4 mRNA (PMID 32699268)
- [Acrolein co-treated with methacrylaldehyde co-treated with alpha-pinene co-treated with Ozone] results in increased oxidation of ABCE1 mRNA (PMID 32699268)
- [Air Pollutants results in increased abundance of [Acrolein co-treated with methacrylaldehyde co-treated with alpha-pinene co-treated with Ozone]] which results in increased oxidation of ABCE1 mRNA (PMID 32699268)
- [Volatile Organic Compounds co-treated with Ozone] results in increased oxidation of ABCE1 mRNA (PMID 32699268)
- [Air Pollutants results in increased abundance of Ozone] which affects the expression of ABCF3 mRNA (PMID 35430440)
- Ozone inhibits the reaction [T0901317 results in increased expression of ABCG1 mRNA] (PMID 27703007)
- [Acrolein co-treated with methacrylaldehyde co-treated with alpha-pinene co-treated with Ozone] results in increased oxidation of ABHD12 mRNA (PMID 32699268)
- [Air Pollutants results in increased abundance of [Acrolein co-treated with methacrylaldehyde co-treated with alpha-pinene co-treated with Ozone]] which results in increased oxidation of ABHD12 mRNA (PMID 32699268)
- [Volatile Organic Compounds co-treated with Ozone] results in increased oxidation of ABHD12 mRNA (PMID 32699268)
- [Acrolein co-treated with methacrylaldehyde co-treated with alpha-pinene co-treated with Ozone] results in increased oxidation of ABHD16A mRNA (PMID 32699268)
- [Air Pollutants results in increased abundance of [Acrolein co-treated with methacrylaldehyde co-treated with alpha-pinene co-treated with Ozone]] which results in increased oxidation of ABHD16A mRNA (PMID 32699268)
- [Volatile Organic Compounds co-treated with Ozone] results in increased oxidation of ABHD16A mRNA (PMID 32699268)
- [Acrolein co-treated with methacrylaldehyde co-treated with alpha-pinene co-treated with Ozone] results in increased oxidation of ABI1 mRNA (PMID 32699268)
- [Air Pollutants results in increased abundance of [Acrolein co-treated with methacrylaldehyde co-treated with alpha-pinene co-treated with Ozone]] which results in increased oxidation of ABI1 mRNA (PMID 32699268)
- [Air Pollutants results in increased abundance of Ozone] which affects the expression of ABI1 mRNA (PMID 35430440)
- [Volatile Organic Compounds co-treated with Ozone] results in increased oxidation of ABI1 mRNA (PMID 32699268)
- [Acrolein co-treated with methacrylaldehyde co-treated with alpha-pinene co-treated with Ozone] results in decreased expression of ABL2 mRNA (PMID 32699268)
- [Air Pollutants results in increased abundance of [Acrolein co-treated with methacrylaldehyde co-treated with alpha-pinene co-treated with Ozone]] which results in decreased expression of ABL2 mRNA (PMID 32699268)
- [Volatile Organic Compounds co-treated with Ozone] results in decreased expression of ABL2 mRNA (PMID 32699268)
- [Acrolein co-treated with methacrylaldehyde co-treated with alpha-pinene co-treated with Ozone] results in decreased expression of and results in increased oxidation of ABLIM1 mRNA (PMID 32699268)
- [Air Pollutants results in increased abundance of [Acrolein co-treated with methacrylaldehyde co-treated with alpha-pinene co-treated with Ozone]] which results in decreased expression of and results in increased oxidation of ABLIM1 mRNA (PMID 32699268)
- [Volatile Organic Compounds co-treated with Ozone] results in decreased expression of and results in increased oxidation of ABLIM1 mRNA (PMID 32699268)
- [Air Pollutants results in increased abundance of Ozone] which affects the expression of ABR mRNA (PMID 35430440)
- [Air Pollutants results in increased abundance of Ozone] which affects the expression of ABTB1 mRNA (PMID 35430440)
- [Air Pollutants results in increased abundance of Ozone] which affects the expression of ACAA2 mRNA (PMID 35430440)
- [Acrolein co-treated with methacrylaldehyde co-treated with alpha-pinene co-treated with Ozone] results in decreased expression of and results in increased oxidation of ACACA mRNA (PMID 32699268)
- [Air Pollutants results in increased abundance of [Acrolein co-treated with methacrylaldehyde co-treated with alpha-pinene co-treated with Ozone]] which results in decreased expression of and results in increased oxidation of ACACA mRNA (PMID 32699268)
- [Volatile Organic Compounds co-treated with Ozone] results in decreased expression of and results in increased oxidation of ACACA mRNA (PMID 32699268)
- [Acrolein co-treated with methacrylaldehyde co-treated with alpha-pinene co-treated with Ozone] results in increased expression of and results in increased oxidation of ACAD11 mRNA (PMID 32699268)
- [Air Pollutants results in increased abundance of [Acrolein co-treated with methacrylaldehyde co-treated with alpha-pinene co-treated with Ozone]] which results in increased expression of and results in increased oxidation of ACAD11 mRNA (PMID 32699268)
- [Volatile Organic Compounds co-treated with Ozone] results in increased expression of and results in increased oxidation of ACAD11 mRNA (PMID 32699268)
- [Air Pollutants results in increased abundance of Ozone] which affects the expression of ACAP3 mRNA (PMID 35430440)
- [[Ozone results in increased oxidation of dimethylselenide] which results in increased expression of ACBD3-AS1 mRNA] which results in increased expression of ACBD3 mRNA (PMID 33656867)
- [Ozone results in increased oxidation of dimethylselenide] which results in increased expression of ACBD3-AS1 mRNA (PMID 33656867)
- [Acrolein co-treated with methacrylaldehyde co-treated with alpha-pinene co-treated with Ozone] results in increased expression of ACKR1 mRNA (PMID 32699268)
- [Acrolein co-treated with methacrylaldehyde co-treated with Ozone] results in increased expression of ACKR1 mRNA (PMID 32845096)
- [Air Pollutants results in increased abundance of [Acrolein co-treated with methacrylaldehyde co-treated with alpha-pinene co-treated with Ozone]] which results in increased expression of ACKR1 mRNA (PMID 32699268)
- [Volatile Organic Compounds co-treated with Ozone] results in increased expression of ACKR1 mRNA (PMID 32699268)
- [Acrolein co-treated with methacrylaldehyde co-treated with Ozone] results in increased oxidation of ACLY mRNA (PMID 32845096)
- [Acrolein co-treated with methacrylaldehyde co-treated with alpha-pinene co-treated with Ozone] results in increased expression of ACO1 mRNA (PMID 32699268)
- [Air Pollutants results in increased abundance of [Acrolein co-treated with methacrylaldehyde co-treated with alpha-pinene co-treated with Ozone]] which results in increased expression of ACO1 mRNA (PMID 32699268)
- [Air Pollutants results in increased abundance of Ozone] which affects the expression of ACO1 mRNA (PMID 35430440)
- [Volatile Organic Compounds co-treated with Ozone] results in increased expression of ACO1 mRNA (PMID 32699268)
- [Air Pollutants results in increased abundance of Ozone] which affects the expression of ACOT8 mRNA (PMID 35430440)
- [Air Pollutants results in increased abundance of Ozone] which affects the expression of ACP1 mRNA (PMID 35430440)
- [Acrolein co-treated with methacrylaldehyde co-treated with Ozone] results in increased oxidation of ACSL1 mRNA (PMID 32845096)
- [Acrolein co-treated with methacrylaldehyde co-treated with alpha-pinene co-treated with Ozone] results in decreased expression of ACSL3 mRNA (PMID 32699268)
- [Air Pollutants results in increased abundance of [Acrolein co-treated with methacrylaldehyde co-treated with alpha-pinene co-treated with Ozone]] which results in decreased expression of ACSL3 mRNA (PMID 32699268)
- [Volatile Organic Compounds co-treated with Ozone] results in decreased expression of ACSL3 mRNA (PMID 32699268)
- [Acrolein co-treated with methacrylaldehyde co-treated with alpha-pinene co-treated with Ozone] results in decreased expression of and results in increased oxidation of ACSS2 mRNA (PMID 32699268)
- [Air Pollutants results in increased abundance of [Acrolein co-treated with methacrylaldehyde co-treated with alpha-pinene co-treated with Ozone]] which results in decreased expression of and results in increased oxidation of ACSS2 mRNA (PMID 32699268)
- [Air Pollutants results in increased abundance of Ozone] which affects the expression of ACSS2 mRNA (PMID 35430440)
- [Volatile Organic Compounds co-treated with Ozone] results in decreased expression of and results in increased oxidation of ACSS2 mRNA (PMID 32699268)
- [Air Pollutants results in increased abundance of Ozone] which results in increased expression of ACTA2 mRNA (PMID 29791759)
- [Air Pollutants results in increased abundance of Ozone] which results in increased expression of ACTA2 protein (PMID 29791759)
- [Acrolein co-treated with methacrylaldehyde co-treated with alpha-pinene co-treated with Ozone] results in increased expression of and results in increased oxidation of ACTB mRNA (PMID 32699268)
- [Acrolein co-treated with methacrylaldehyde co-treated with Ozone] results in increased oxidation of ACTB mRNA (PMID 32845096)
- [Air Pollutants results in increased abundance of [Acrolein co-treated with methacrylaldehyde co-treated with alpha-pinene co-treated with Ozone]] which results in increased expression of and results in increased oxidation of ACTB mRNA (PMID 32699268)
- [Volatile Organic Compounds co-treated with Ozone] results in increased expression of and results in increased oxidation of ACTB mRNA (PMID 32699268)
- [Acrolein co-treated with methacrylaldehyde co-treated with alpha-pinene co-treated with Ozone] results in decreased expression of ACTG1 mRNA (PMID 32699268)
- [Air Pollutants results in increased abundance of [Acrolein co-treated with methacrylaldehyde co-treated with alpha-pinene co-treated with Ozone]] which results in decreased expression of ACTG1 mRNA (PMID 32699268)
- [Volatile Organic Compounds co-treated with Ozone] results in decreased expression of ACTG1 mRNA (PMID 32699268)
- [Acrolein co-treated with methacrylaldehyde co-treated with alpha-pinene co-treated with Ozone] results in decreased expression of ACTN1 mRNA (PMID 32699268)
- [Air Pollutants results in increased abundance of [Acrolein co-treated with methacrylaldehyde co-treated with alpha-pinene co-treated with Ozone]] which results in decreased expression of ACTN1 mRNA (PMID 32699268)
- [Volatile Organic Compounds co-treated with Ozone] results in decreased expression of ACTN1 mRNA (PMID 32699268)
- [Air Pollutants results in increased abundance of Ozone] which affects the expression of ACTR10 mRNA (PMID 35430440)
- [Air Pollutants results in increased abundance of Ozone] which affects the expression of ACTR2 mRNA (PMID 35430440)
- [Acrolein co-treated with methacrylaldehyde co-treated with alpha-pinene co-treated with Ozone] results in increased oxidation of ACTR3 mRNA (PMID 32699268)
- [Air Pollutants results in increased abundance of [Acrolein co-treated with methacrylaldehyde co-treated with alpha-pinene co-treated with Ozone]] which results in increased oxidation of ACTR3 mRNA (PMID 32699268)
- [Volatile Organic Compounds co-treated with Ozone] results in increased oxidation of ACTR3 mRNA (PMID 32699268)
- [Acrolein co-treated with methacrylaldehyde co-treated with alpha-pinene co-treated with Ozone] results in increased oxidation of ACTR8 mRNA (PMID 32699268)
- [Air Pollutants results in increased abundance of [Acrolein co-treated with methacrylaldehyde co-treated with alpha-pinene co-treated with Ozone]] which results in increased oxidation of ACTR8 mRNA (PMID 32699268)
- [Air Pollutants results in increased abundance of Ozone] which affects the expression of ACTR8 mRNA (PMID 35430440)
- [Volatile Organic Compounds co-treated with Ozone] results in increased oxidation of ACTR8 mRNA (PMID 32699268)
- [Air Pollutants results in increased abundance of Ozone] which affects the methylation of ACTRT2 gene (PMID 35835166)
- [Acrolein co-treated with methacrylaldehyde co-treated with alpha-pinene co-treated with Ozone] results in increased oxidation of ADAM15 mRNA (PMID 32699268)
- [Air Pollutants results in increased abundance of [Acrolein co-treated with methacrylaldehyde co-treated with alpha-pinene co-treated with Ozone]] which results in increased oxidation of ADAM15 mRNA (PMID 32699268)
- [Volatile Organic Compounds co-treated with Ozone] results in increased oxidation of ADAM15 mRNA (PMID 32699268)
- [Acrolein co-treated with methacrylaldehyde co-treated with alpha-pinene co-treated with Ozone] results in increased oxidation of ADAM17 mRNA (PMID 32699268)
- [Air Pollutants results in increased abundance of [Acrolein co-treated with methacrylaldehyde co-treated with alpha-pinene co-treated with Ozone]] which results in increased oxidation of ADAM17 mRNA (PMID 32699268)
- [Volatile Organic Compounds co-treated with Ozone] results in increased oxidation of ADAM17 mRNA (PMID 32699268)
- [Air Pollutants results in increased abundance of Ozone] which affects the expression of ADAM19 mRNA (PMID 35430440)
- [Air Pollutants results in increased abundance of Ozone] which affects the expression of ADAM8 mRNA (PMID 35430440)
- [Air Pollutants results in increased abundance of Ozone] which affects the expression of ADAMTSL4 mRNA (PMID 35430440)
- [Air Pollutants results in increased abundance of Ozone] which affects the expression of ADAP1 mRNA (PMID 35430440)
- [Acrolein co-treated with methacrylaldehyde co-treated with alpha-pinene co-treated with Ozone] results in increased expression of and results in increased oxidation of ADAR mRNA (PMID 32699268)
- [Air Pollutants results in increased abundance of [Acrolein co-treated with methacrylaldehyde co-treated with alpha-pinene co-treated with Ozone]] which results in increased expression of and results in increased oxidation of ADAR mRNA (PMID 32699268)
- [Volatile Organic Compounds co-treated with Ozone] results in increased expression of and results in increased oxidation of ADAR mRNA (PMID 32699268)
- [Acrolein co-treated with methacrylaldehyde co-treated with alpha-pinene co-treated with Ozone] results in increased oxidation of ADCY3 mRNA (PMID 32699268)
- [Air Pollutants results in increased abundance of [Acrolein co-treated with methacrylaldehyde co-treated with alpha-pinene co-treated with Ozone]] which results in increased oxidation of ADCY3 mRNA (PMID 32699268)
- [Volatile Organic Compounds co-treated with Ozone] results in increased oxidation of ADCY3 mRNA (PMID 32699268)
- [Air Pollutants results in increased abundance of Ozone] which affects the expression of ADCY4 mRNA (PMID 35430440)
- [Acrolein co-treated with methacrylaldehyde co-treated with alpha-pinene co-treated with Ozone] results in decreased expression of ADCY7 mRNA (PMID 32699268)
- [Air Pollutants results in increased abundance of [Acrolein co-treated with methacrylaldehyde co-treated with alpha-pinene co-treated with Ozone]] which results in decreased expression of ADCY7 mRNA (PMID 32699268)
- [Volatile Organic Compounds co-treated with Ozone] results in decreased expression of ADCY7 mRNA (PMID 32699268)
- [Acrolein co-treated with methacrylaldehyde co-treated with alpha-pinene co-treated with Ozone] results in decreased expression of and results in increased oxidation of ADD1 mRNA (PMID 32699268)
- [Acrolein co-treated with methacrylaldehyde co-treated with Ozone] results in increased oxidation of ADD1 mRNA (PMID 32845096)
- [Air Pollutants results in increased abundance of [Acrolein co-treated with methacrylaldehyde co-treated with alpha-pinene co-treated with Ozone]] which results in decreased expression of and results in increased oxidation of ADD1 mRNA (PMID 32699268)
- [Volatile Organic Compounds co-treated with Ozone] results in decreased expression of and results in increased oxidation of ADD1 mRNA (PMID 32699268)
- [Air Pollutants results in increased abundance of Ozone] which affects the expression of ADD3 mRNA (PMID 35430440)
- [Air Pollutants results in increased abundance of Ozone] which affects the expression of ADGRE1 mRNA (PMID 35430440)
- [Acrolein co-treated with methacrylaldehyde co-treated with alpha-pinene co-treated with Ozone] results in decreased expression of and results in increased oxidation of ADGRG1 mRNA (PMID 32699268)
- [Air Pollutants results in increased abundance of [Acrolein co-treated with methacrylaldehyde co-treated with alpha-pinene co-treated with Ozone]] which results in decreased expression of and results in increased oxidation of ADGRG1 mRNA (PMID 32699268)
- [Volatile Organic Compounds co-treated with Ozone] results in decreased expression of and results in increased oxidation of ADGRG1 mRNA (PMID 32699268)
- [Air Pollutants results in increased abundance of Ozone] which affects the expression of ADI1 mRNA (PMID 35430440)
- [Ozone results in increased oxidation of dimethylselenide] which results in increased expression of ADIRF-AS1 mRNA (PMID 33656867)
- [[Ozone results in increased oxidation of dimethylselenide] which results in increased expression of ADIRF-AS1 mRNA] which results in increased expression of MMRN2 mRNA (PMID 33656867)
- [Acrolein co-treated with methacrylaldehyde co-treated with alpha-pinene co-treated with Ozone] results in decreased expression of ADM mRNA (PMID 32699268)
- [Air Pollutants results in increased abundance of [Acrolein co-treated with methacrylaldehyde co-treated with alpha-pinene co-treated with Ozone]] which results in decreased expression of ADM mRNA (PMID 32699268)
- [Volatile Organic Compounds co-treated with Ozone] results in decreased expression of ADM mRNA (PMID 32699268)
- [Acrolein co-treated with methacrylaldehyde co-treated with alpha-pinene co-treated with Ozone] results in increased oxidation of ADNP mRNA (PMID 32699268)
- [Air Pollutants results in increased abundance of [Acrolein co-treated with methacrylaldehyde co-treated with alpha-pinene co-treated with Ozone]] which results in increased oxidation of ADNP mRNA (PMID 32699268)
- [Volatile Organic Compounds co-treated with Ozone] results in increased oxidation of ADNP mRNA (PMID 32699268)
- [Aripiprazole co-treated with Ozone] results in increased expression of ADORA2A mRNA (PMID 31476115)
- [Air Pollutants results in increased abundance of Ozone] which affects the expression of ADORA3 mRNA (PMID 35430440)
- [Acrolein co-treated with methacrylaldehyde co-treated with alpha-pinene co-treated with Ozone] results in increased oxidation of ADPGK mRNA (PMID 32699268)
- [Air Pollutants results in increased abundance of [Acrolein co-treated with methacrylaldehyde co-treated with alpha-pinene co-treated with Ozone]] which results in increased oxidation of ADPGK mRNA (PMID 32699268)
- [Volatile Organic Compounds co-treated with Ozone] results in increased oxidation of ADPGK mRNA (PMID 32699268)
- [Air Pollutants results in increased abundance of Ozone] which affects the expression of ADPRHL1 mRNA (PMID 35430440)
- [Acrolein co-treated with methacrylaldehyde co-treated with alpha-pinene co-treated with Ozone] results in increased oxidation of AEN mRNA (PMID 32699268)
- [Air Pollutants results in increased abundance of [Acrolein co-treated with methacrylaldehyde co-treated with alpha-pinene co-treated with Ozone]] which results in increased oxidation of AEN mRNA (PMID 32699268)
- [Volatile Organic Compounds co-treated with Ozone] results in increased oxidation of AEN mRNA (PMID 32699268)
- [Acrolein co-treated with methacrylaldehyde co-treated with alpha-pinene co-treated with Ozone] results in increased oxidation of AFDN mRNA (PMID 32699268)
- [Air Pollutants results in increased abundance of [Acrolein co-treated with methacrylaldehyde co-treated with alpha-pinene co-treated with Ozone]] which results in increased oxidation of AFDN mRNA (PMID 32699268)
- [Volatile Organic Compounds co-treated with Ozone] results in increased oxidation of AFDN mRNA (PMID 32699268)
- [Acrolein co-treated with methacrylaldehyde co-treated with alpha-pinene co-treated with Ozone] results in increased oxidation of AFF1 mRNA (PMID 32699268)
- [Acrolein co-treated with methacrylaldehyde co-treated with Ozone] results in increased oxidation of AFF1 mRNA (PMID 32845096)
- [Air Pollutants results in increased abundance of [Acrolein co-treated with methacrylaldehyde co-treated with alpha-pinene co-treated with Ozone]] which results in increased oxidation of AFF1 mRNA (PMID 32699268)
- [Volatile Organic Compounds co-treated with Ozone] results in increased oxidation of AFF1 mRNA (PMID 32699268)
- [Air Pollutants results in increased abundance of Ozone] which affects the expression of AFF2 mRNA (PMID 35430440)
- [Acrolein co-treated with methacrylaldehyde co-treated with alpha-pinene co-treated with Ozone] results in increased oxidation of AFF4 mRNA (PMID 32699268)
- [Acrolein co-treated with methacrylaldehyde co-treated with Ozone] results in increased oxidation of AFF4 mRNA (PMID 32845096)
- [Air Pollutants results in increased abundance of [Acrolein co-treated with methacrylaldehyde co-treated with alpha-pinene co-treated with Ozone]] which results in increased oxidation of AFF4 mRNA (PMID 32699268)
- [Volatile Organic Compounds co-treated with Ozone] results in increased oxidation of AFF4 mRNA (PMID 32699268)
- [Air Pollutants results in increased abundance of Ozone] which affects the expression of AGAP2 mRNA (PMID 35430440)
- [Acrolein co-treated with methacrylaldehyde co-treated with alpha-pinene co-treated with Ozone] results in increased oxidation of AGBL5 mRNA (PMID 32699268)
- [Air Pollutants results in increased abundance of [Acrolein co-treated with methacrylaldehyde co-treated with alpha-pinene co-treated with Ozone]] which results in increased oxidation of AGBL5 mRNA (PMID 32699268)
